MNXR185216: reaction in the MetaNetX namespace

Reaction: 7,8-dihydroxy-3,4,15-triacetoxyscirpenol (MNXM1106928) + 2 Flavin (MNXM729101) + 2 H2O (WATER) = 3,4,15-triacetoxyscirpenol (MNXM163663) + 2 Reduced flavin (MNXM728242) + 2 O2 (MNXM735438)
Not balanced or not checked.
Compounds:
- 7,8-dihydroxy-3,4,15-triacetoxyscirpenol (MNXM1106928; metacycM:CPD-18424), C21H28O10, charge 0, SMILES CC(=O)OC[C@]12[C@H](O)[C@H](O)C(C)=C[C@H]1O[C@@H]1[C@H](OC(C)=O)[C@@H](OC(C)=O)[C@@]2(C)C12CO2
- Flavin (MNXM729101; seedM:cpd11630), C12H9N4O2*, charge 0, SMILES [*]N1C2=CC(C)=C(C)C=C2N=C2C(=O)NC(=O)N=C21
- H2O (WATER; mnx:WATER), H2O, charge 0, SMILES [H]O[H]
- 3,4,15-triacetoxyscirpenol (MNXM163663; metacycM:CPD-18413), C21H28O8, charge 0, SMILES CC(=O)OC[C@]12CCC(C)=C[C@H]1O[C@@H]1[C@H](OC(C)=O)[C@@H](OC(C)=O)[C@@]2(C)C12CO2
- Reduced flavin (MNXM728242; seedM:cpd21035), C12H11N4O2*, charge 0, SMILES [*]N1C2=CC(C)=C(C)C=C2NC2C(=O)NC(=O)N=C21
- O2 (MNXM735438; chebi:15379), O2, charge 0, SMILES O=O

The same reaction in each source database:
- ModelSEED rxn43534: 2 O2 + 2 Reduced flavin + 3,4,15-triacetoxyscirpenol = 2 H2O + 2 H+ + 2 Flavin + 7,8-dihydroxy-3,4,15-triacetoxyscirpenol
